Organism: Homo sapiens

Regulation collected from pathway and interaction resources:
1. RIPK3 (Receptor-interacting serine/threonine-protein kinase 3) acts on [this gene product] [PhosphoPoint, SPIKE; PMID 14743216, 17145710]
2. AR (Androgen receptor) regulates transcription of [this gene product] [HTRIdb; PMID 20610535]
3. FOXP3 (Forkhead box protein P3) regulates transcription of [this gene product] [HTRIdb; PMID 20554955]
4. Binding partners, no direction known: GNAI1 [HINT, Lit-BM-17; PMID 16371464, 33961781, 26186194]; GNAI2 [HINT, Lit-BM-17; PMID 16371464, 33961781, 26186194]; GNAI3 [HINT, Lit-BM-17; PMID 16371464, 33961781, 26186194]; GNG12 [HINT, HPRD; PMID 10409705, 12782285]; GNG13 [HINT, HPRD; PMID 10570481, 12454992, 12782285]; GNG2 [HINT, HPRD; PMID 12782285, 16301321, 33961781, 8636150]; GNG3 [HINT, HPRD, Lit-BM-17; PMID 12782285, 33961781, 8636150]; GNG4 [HINT, HPRD, Lit-BM-17; PMID 12782285, 16884933, 33961781, 8636150]; GNG5 [HINT, HPRD, Lit-BM-17; PMID 12782285, 33961781, 8636150]; GNG7 [HINT, HPRD, Lit-BM-17; PMID 12782285, 8636150]; MTNR1A [HINT, HPRD, SPIKE; PMID 17215244, 26514267, 17145710]; MTNR1B [HINT, HPRD, SPIKE; PMID 17215244, 26514267, 17145710]

Intercellular roles and location: intracellular

Target: GNB4
Identifier: Q9HAV0
Protein name: Guanine nucleotide-binding protein subunit beta-4